MNXR176331: UDP-galactose-dependent digalactosyldiacylglycerol synthase

Reaction: UDP (MNXM1102128) + H(+) (MNXM1) + 1-18:2-2-16:3-digalactosyldiacylglycerol (MNXM32564) = UDP-alpha-D-galactose (MNXM1104754) + 1-(9Z,12Z-octadecadienoyl)-2-(7Z,10Z,13Z-hexadecatrienoyl)-3-beta-D-galactosyl-sn-glycerol (MNXM7976)
Mass and charge balanced.
EC numbers: 2.4.1.241 (digalactosyldiacylglycerol synthase)

The same reaction in each source database:
- ModelSEED rxn22695 (UDP-galactose-dependent digalactosyldiacylglycerol synthase; DGD1; DGD2; DGDG synthase (ambiguous); RXN-1225.c.metaexp.CPD-8080_CPD-8304; UDP-galactose-dependent DGDG synthase; UDP-galactose:3-(beta-D-galactosyl)-1,2-diacyl-sn-glycerol 6-alpha-galactosyltransferase; UDP-galactose:MGDG galactosyltransferase; digalactosyldiacylglycerol synthase): UDP-galactose + 1-(9Z,12Z-octadecadienoyl)-2-(7Z,10Z,13Z-hexadecatrienoyl)-3-O-beta-D-galactosyl-sn-glycerol = UDP + 1-(9Z,12Z-octadecadienoyl)-2-(7Z,10Z,13Z-hexadecatrienoyl)-3-O-[alpha-D-galactosyl-(1->6)-O-beta-D-galactosyl]-sn-glycerol
- ModelSEED rxn37137 (UDP-galactose-dependent digalactosyldiacylglycerol synthase; DGD1; DGD2; DGDG synthase (ambiguous); RXN-1225.d.metaexp.CPD-8080_CPD-8304; UDP-galactose-dependent DGDG synthase; UDP-galactose:3-(beta-D-galactosyl)-1,2-diacyl-sn-glycerol 6-alpha-galactosyltransferase; UDP-galactose:MGDG galactosyltransferase; digalactosyldiacylglycerol synthase): UDP-galactose + 1-(9Z,12Z-octadecadienoyl)-2-(7Z,10Z,13Z-hexadecatrienoyl)-3-O-beta-D-galactosyl-sn-glycerol = UDP + 1-(9Z,12Z-octadecadienoyl)-2-(7Z,10Z,13Z-hexadecatrienoyl)-3-O-[alpha-D-galactosyl-(1->6)-O-beta-D-galactosyl]-sn-glycerol
